CNR2, cannabinoid receptor 2 (macrophage) (Macaca mulatta)
==========================================================

Lipid-related gene in the LIPID MAPS Proteome Database (LMP013930). Gene ID 711155. UniProt F6Z3G5.

Alternate names: cannabinoid receptor 2 (macrophage);
Map Location: chromosome:1
Similarity: Belongs to the G-protein coupled receptor 1 family.
KEGG pathways: Neuroactive ligand-receptor interaction
GO function: cannabinoid receptor activity (IEA)
GO component: integral component of membrane (IEA)
Domains: Cannabinoid receptor family; Cannabinoid receptor type 2; G protein-coupled receptor, rhodopsin-like; GPCR, rhodopsin-like, 7TM